Bcl-2-interacting killer
KEGG ortholog K18452
Symbol: BIK

[Pathways]
- Endocrine resistance (map01522)

[Genes in model organisms]
- Homo sapiens (human): BIK
- Mus musculus (house mouse): Bik
- Rattus norvegicus (rat): Bik

[References]
- Chittenden T et al. A conserved domain in Bak, distinct from BH1 and BH2, mediates cell death and protein binding functions. EMBO J 14:5589-96 (1995) PMID:8521816
